Candidate Homo sapiens genes, from OCR of the figure and alias matching: AXL, PIK3CA, PIK3CB, PIK3CD, PIK3CG, PIK3R3, PIK3R4, PIK3R5, PIK3R6, PIK3R1, PIK3R2, SRC, FGR, FYN, YES1, AKT1, AKT2, AKT3, CRK, MAPK14, MAPK1, AIMP2, GRAP2, AHSA1, POLDIP2, MAPK11, MAPK12, MAPK13, MAPK3, MTOR, GSK3B, CCND1

Caption: Figure
Paper: 20 (S)-ginsenoside Rh2 inhibits colorectal cancer cell growth by suppressing the Axl signaling pathway in vitro and in vivo. Haibo Zhang, et al. J Ginseng Res. 2022 May;46(3):396-407. PMC9120647, GA1
Pathway figure: 20 (S)-ginsenoside Rh2 inhibits colorectal cancer cell growth by suppressing the Axl signaling pathway in vitro and in vivo
